Antiangiogenic and proangiogenic state and factors in normal gestation and preeclampsia
Preeclampsia prediction and diagnosis: a comprehensive historical review from clinical insights to omics perspectives. Julian C. Riano-Moreno, et al. Front Med (Lausanne). 2025;12(NA). PMC12588922, F2

Antiangiogenic and proangiogenic state and factors in normal gestation and preeclampsia. In normal pregnancy (1), there is a pro-angiogenic state mediated by the upregulation and increase of Flt-1 ligands such as PlGF and VEGF, and TNF-β1 pathway activity supported by increased expression of the ENG coreceptor. This favors PG liberation, NOS activity, ON liberation, vasodilation, and angiogenesis. However, in PE, this state is reversed (2), leading to an antiangiogenic state primarily due to fetal-stimulated expression of sFlt-1, which competes for ligands PlGF and VEGF. Additionally, maternal upregulation of MMP-14 increases sENG, which antagonizes the TNF-β1 pathway. ENG, endoglin; sENG, soluble endoglin; Flt-1: fms-related receptor tyrosine kinase 1; VEGF, vascular endothelial growth factor; PlGF, placental growth factor; sFlt-1, soluble fms-like tyrosine kinase-1; NOSs, nitric oxide synthase; ON, nitric oxide. Created with BioRender.com
